# TORC1 serine/threonine-protein kinase complex, TOR1 variant
Organism: Saccharomyces cerevisiae S288C
Complex Portal accession: CPX-1715
Also called: TORC1; Target of rapamycin complex 1; TOR complex 1; TORC1 complex; Nutrient sensitive complex

Serine/threonine-protein kinase signalling complex which senses diverse inputs, such as nitrogen- and carbon-containing nutrients, hormonal stimulation, various stresses, availability of energy within the cell and oxygen and mediates temporal control of cell growth via regulation of translation, transcription, ribosome biogenesis, nutrient transport, and autophagy. Coordinates cell size by regulating timing of G1-S cell cycle progression by mediating G1 cyclin/CDK activation as well as through destabilization of the SIC1 (P38634) CDK inhibitor.

Properties: Inhibited by FKBP-rapamycin.

Gene Ontology: protein serine/threonine kinase activity (GO:0004674); ATP binding (GO:0005524); TORC1 complex (GO:0031931); regulation of cell growth (GO:0001558); regulation of cell cycle (GO:0051726); TOR signaling (GO:0031929); response to nutrient (GO:0007584)

Components:
TOR1 (Serine/threonine-protein kinase TOR1, UniProt P35169)
KOG1 (Target of rapamycin complex 1 subunit KOG1, UniProt P38873)
LST8 (Target of rapamycin complex subunit LST8, UniProt P41318)
TCO89 (Target of rapamycin complex 1 subunit TCO89, UniProt Q08921)

EC: 2.7.11.1
Rhea reactions: RHEA:17989, RHEA:46608
Evidence: physical interaction evidence used in manual assertion (ECO:0000353); intact:EBI-2435003
References: PMID 18215152, PMID 28638821